Organism: Arabidopsis thaliana
Source: AraCyc PMN 17

Reactions in order:
1. adenosine + ATP => H+ + AMP + ADP (EC 2.7.1.20)
   enzyme: adenosine kinase, encoded by ADK1 (AT3G09820); evidence: PMID 11115893. Note: Arabidopsis has two adenosine kinase genes, ADK1 and ADK2. Both enzymes have similar Kms for adenosine and ATP. A comparison of the Vmax/Km values of ADK1 and ADK2 indicates ADK2 has a 4-fold higher catalytic efficiency towards adenosine. ADK2 activity is sensitive to substrate inhibition by adenosine, whereas ADK1 is not. Both ADK1 and ADK2 are stimulated by phosphate at lower concentrations (5-10 mM), but inhibited at higher concentrations (>50 mM). Although they metabolize both adenosine and cytokinins, their catalytic properties with these substrates indicate they are primarily involved in adenosine salvage.
   enzyme: adenosine kinase, encoded by ADK2 (AT5G03300); inhibited by adenosine; evidence: PMID 11115893. Note: Arabidopsis has two adenosine kinase genes, ADK1 and ADK2. Both enzymes have similar Kms for adenosine and ATP. A comparison of the Vmax/Km values of ADK1 and ADK2 indicates ADK2 has a 4-fold higher catalytic efficiency towards adenosine. ADK2 activity is sensitive to substrate inhibition by adenosine, whereas ADK1 is not. Both ADK1 and ADK2 are stimulated by phosphate at lower concentrations (5-10 mM), but inhibited at higher concentrations (>50 mM). Although they metabolize both adenosine and cytokinins, their catalytic properties with these substrates indicate they are primarily involved in adenosine salvage.

Genes (2): ADK1, ADK2

Pathway name: adenine and adenosine salvage VI

Identifier: PWY-6619
Pathway class: Adenine and Adenosine Salvage
References: PMID 11115893, 12010467

Summary:
Supporting evidence for this pathway in Arabidopsis thaliana col: This pathway is on the list of Common Viridiplantae Pathways (CVP) generated for the COMET project, which includes pathways that are thought to be present in all or most Viridiplantae species including algae. All UPP pathways are automatically imported into databases regardless of Pathologic predictions. Summary from MetaCyc: Adenosine nucleotides can be synthesized de novo. In that route AMP (AMP) is synthesized via IMP (IMP) and adenylosuccinate, which is converted to AMP by the action of adenylosuccinate lyase (see superpathway of adenosine nucleotides de novo biosynthesis II). Note that the free base adenine or the ribonucleoside adenosine are not produced via the de novo pathway. Many organisms can also recycle adenosine nucleotides by a combination of degradation and salvage pathways. The degradation pathways are responsible for the conversion of the nucleotides to the nucleoside (adenosine) and free base form (adenine), and further degradation to compounds that can be catabolized to basic building blocks (for example, see adenosine nucleotides degradation II). However, both adenosine and adenine can be salvaged by certain enzymes, and be converted back to nucleotide form. The enzyme adenosine kinase (EC 2.7.1.20) can phosphorylate adenosine directly to the mono-nucleotide AMP. The enzyme has been described in bacteria, yeast, plants and animals [PMID 5092557, 8577746, 11115893, 16511094, 17869216, 19329636]. Other routes from adenosine to AMP involve two steps, and are described in adenine and adenosine salvage I and adenine and adenosine salvage II. Either of these routes enables the organism to salvage the degradation products of adenosine nucleotides, and recycle them back to nucleotide form.
